2-(2'-(5-ethyl-3,4-diphenyl-1H-pyrazol-1-yl)biphenyl-3-yloxy)acetic acid
Homo sapiens, Comparative Toxicogenomics Database, MeSH C559288

Interactions in context:
- 2-(2'-(5-ethyl-3,4-diphenyl-1H-pyrazol-1-yl)biphenyl-3-yloxy)acetic acid inhibits the reaction [Doxorubicin results in increased expression of BAX protein] (PMID 39922518)
- 2-(2'-(5-ethyl-3,4-diphenyl-1H-pyrazol-1-yl)biphenyl-3-yloxy)acetic acid inhibits the reaction [Doxorubicin results in increased expression of FABP4 protein] (PMID 39922518)
- 2-(2'-(5-ethyl-3,4-diphenyl-1H-pyrazol-1-yl)biphenyl-3-yloxy)acetic acid inhibits the reaction [Doxorubicin results in increased phosphorylation of MAPK8 protein] (PMID 39922518)

Effects on cell and tissue processes:
- 2-(2'-(5-ethyl-3,4-diphenyl-1H-pyrazol-1-yl)biphenyl-3-yloxy)acetic acid inhibits the reaction [Doxorubicin results in increased apoptotic process], in Kidney Tubules, Proximal, Epithelial Cells, Cell Line, Transformed (PMID 39922518)
- 2-(2'-(5-ethyl-3,4-diphenyl-1H-pyrazol-1-yl)biphenyl-3-yloxy)acetic acid inhibits the reaction [Doxorubicin results in decreased cellular metabolic process], in Kidney Tubules, Proximal, Epithelial Cells, Cell Line, Transformed (PMID 39922518)
- 2-(2'-(5-ethyl-3,4-diphenyl-1H-pyrazol-1-yl)biphenyl-3-yloxy)acetic acid inhibits the reaction [Doxorubicin results in increased lipid droplet formation], in Kidney Tubules, Proximal, Epithelial Cells, Cell Line, Transformed, Cytosol (PMID 39922518)
